Organism: Methylobacterium sp. (strain 4-46)

Member: Acyl carrier protein, gene acpP (M446_3198), UniProt B0UNZ6
  Location: Cytoplasm
  Function: Carrier of the growing fatty acid chain in fatty acid biosynthesis.
  Evidence for the pathway: by sequence model

Pathway: fatty acid biosynthesis (lipid metabolism) in Methylobacterium sp. (strain 4-46).
